Regulon: LAR_1807 regulon
Species: Leuconostoc mesenteroides subsp. mesenteroides ATCC 8293
Database: RegPrecise 3
Regulator family: GntR/MocR
Regulator locus tag: LEUM_1893
Regulog: LAR_1807 - Lactobacillaceae
Regulator type: Transcription factor
Size: 2 genes in 2 operons
Method: comparative genomics reconstruction; positions are relative to the first gene's start codon

Regulated operons:
Operon LEUM_1894
  Site: AAATTATAT-(3)-ATACAATTT at -98 (score 8.5)
  LEUM_1894: membrane protein, putative
Operon LAR_1807
  Site: AAATTGTAT-(3)-ATATAATTT at -121 (score 8.5)
  LAR_1807 (LEUM_1893): Transcriptional regulator, GntR family domain / Aspartate aminotransferase (EC 2.6.1.1)
